A KEGG ortholog group

Functional classification:
- KEGG Orthology (KO) > Brite Hierarchies > Protein families: genetic information processing > Transcription factors
- KEGG Orthology (KO) > Brite Hierarchies > Protein families: genetic information processing > Chromosome and associated proteins
- Transcription factors > Eukaryotic type > Zinc finger > Cys4 GATA-factors
- Chromosome and associated proteins > Eukaryotic type > Heterochromatin formation proteins > Other heterochromatin formation proteins

This ortholog is DNA (cytosine-5)-methyltransferase 3-like.
KEGG ortholog K17400
Symbol: DNMT3L

Genes in model organisms:
- Homo sapiens (human): DNMT3L
- Mus musculus (house mouse): Dnmt3l
- Rattus norvegicus (rat): Dnmt3l

References:
- Jurkowski TP and Jeltsch A. On the evolutionary origin of eukaryotic DNA methyltransferases and Dnmt2. PLoS One 6:e28104 (2011) doi:10.1371/journal.pone.0028104
- Aapola U et al. Isolation and initial characterization of a novel zinc finger gene, DNMT3L, on 21q22.3, related to the cytosine-5-methyltransferase 3 gene family. Genomics 65:293-8 (2000) doi:10.1006/geno.2000.6168
